Pathway figure: Antiviral Innate Immunity through the lens of Systems Biology
Paper: Antiviral Innate Immunity through the lens of Systems Biology. Shashank Tripathi, et al. Virus Res. ;218:10-17. PMC4892997, F1
Possible Homo sapiens genes, matched automatically to the figure's text: NOD2, IFI16, DHX36, DHX9, CGAS, RNASEL, RNASE1, IFIT2, IFIT1, TBK1, IFNAR1, TYK2, IRF3, MAVS, IRF7, IFNAR2, RIGI, STAT2, IRF9, IFNLR1, TLR2, TLR4, USP18

Caption: Upon infection viral ligands (ss/ds RNA/DNA, RNA/DNA hybrids, glycoproteins) are detected by host viral sensors (PRRs, TLRs, ALRs, NLRs) which signal through STING and MAVS to activate IRFs and NFkB, which in turn move in to nucleus, bind to IFN promoter and drive IFN expression. Primary IFNs are secreted out of the cell where they bind to IFNAR and initiate JAK-STAT pathway. This involves formation of ISGF3 with STATs and IRF9, which translocate into the nucleus and bind to ISRE elements to drive expression of ISGs. Among ISGs are antiviral effectors, IFN signaling enhancers (IFNs, IRFs, STATs, PRRs) and inhibitors (SOCS, USP18). PRRs can also lead to formation of inflammasome complex which activates caspase 1 and initiates cell death response upon viral infection.
